Relations of Homo sapiens PRR5 in Comparative Toxicogenomics Database, through Pathway Commons
Pathway Commons computed the links between genes from records about chemicals. Many just mean that two genes share a chemical or a treatment in the cited papers.

PRR5 has its expression controlled by PIK3CA [PMID 20453058].
PRR5 is affected by 17beta-estradiol [PMID 31614463]; 17beta-hydroxy-5alpha-androstan-3-one [PMID 29581250]; 4,4'-sulfonyldiphenol [PMID 31601247]; Aflatoxin B2 alpha [PMID 30157460]; CGP 52608 [PMID 28238834]; Copper [PMID 20971185]; FR900359 [PMID 37730182]; N(alpha)-methyl-L-tryptophan [PMID 31054353]; acrylamide [PMID 32763439]; aflatoxin B1 [PMID 27153756, 30157460]; benzo[a]pyrene [PMID 27901495, 30157460]; benzo[e]pyrene [PMID 30157460]; caffeine [PMID 35688186]; cisplatin [PMID 27392435]; coumarin [PMID 35688186]; methapyrilene [PMID 30157460]; valproic acid [PMID 23179753, 29154799].
PRR5 is in a complex with RORA.